Organism: Rattus norvegicus
Source: CORUM 5.0

Subunits:
- Gria2
- Gria4
- Itgav
- Plp1

Complex: Glur2-Glur4-Plp-Itgav complex